HKDC1 (Homo sapiens): relations recorded in Recon X
Pathway Commons derived these pairs by rule from the database's reactions. Any PMIDs belong to those reactions, and may not test the pair.

HKDC1 catalyses a step that follows the step catalysed by GANC [PMID 7018580, 12370436]; GBA1 [PMID 15982918]; MAN2C1; PGGHG; PYGB [PMID 3346228]; PYGL [PMID 3346228]; PYGM [PMID 3346228]; SLC2A1 [PMID 1701966, 1756912, 1871135, 1918382, 2182619, 2656669 and 55 more]; SLC2A10 [PMID 1701966, 1756912, 1871135, 1918382, 2182619, 2656669 and 54 more]; SLC2A11 [PMID 1634504, 1695905, 1701966, 2182619, 2656669, 3103217 and 26 more]; SLC2A12 [PMID 1701966, 1756912, 1871135, 1918382, 2182619, 2656669 and 54 more]; SLC2A14 [PMID 1701966, 1756912, 1871135, 1918382, 2182619, 2656669 and 54 more]; SLC2A2 [PMID 1634504, 1695905, 1701966, 1756912, 1871135, 1918382 and 57 more]; SLC2A3 [PMID 1701966, 1756912, 1871135, 1918382, 2182619, 2656669 and 54 more]; SLC2A4 [PMID 1701966, 1756912, 1871135, 1918382, 2182619, 2656669 and 54 more]; SLC2A5 [PMID 1634504, 1695905, 1701966, 2182619, 3399500, 8419132 and 9 more]; SLC2A6 [PMID 1701966, 1756912, 1871135, 1918382, 2182619, 2656669 and 54 more]; SLC2A7 [PMID 1634504, 1695905, 1701966, 2182619, 2656669, 3103217 and 26 more]; SLC2A8 [PMID 1634504, 1695905, 1701966, 1756912, 1871135, 1918382 and 57 more]; SLC2A9 [PMID 1701966, 2182619, 2656669, 3103217, 3170580, 3399500 and 23 more]; SLC5A1 [PMID 1415574, 1871135, 2490366, 7150652, 8063771, 8325892 and 17 more]; SLC5A10 [PMID 1372904, 1415574, 7537337, 7789985, 8282810, 11133510 and 3 more]; SLC5A12 [PMID 1372904, 1415574, 7537337, 7789985, 8282810, 11133510 and 3 more]; SLC5A2 [PMID 1372904, 1415574, 1871135, 7150652, 7537337, 7789985 and 17 more]; SLC5A3 [PMID 1372904, 1415574, 7537337, 7789985, 8282810, 11133510 and 3 more].
HKDC1 catalyses a step that follows the step catalysed by SLC5A9 [PMID 1372904, 1415574, 1871135, 7150652, 7537337, 7789985 and 17 more]; SORD [PMID 14965227].
HKDC1 catalyses a step that precedes the step catalysed by ALDH5A1 [PMID 4276999, 11945275]; G6PD [PMID 1871135, 4382012, 5666113, 7150652, 8119488, 8325892 and 9 more]; GFPT1 [PMID 1460020, 10198162, 11842094]; GFPT2 [PMID 1460020, 10198162, 11842094]; GNPDA1 [PMID 9714720]; GNPDA2 [PMID 9714720]; GNPNAT1; GPI [PMID 2241164, 8530082, 19064002]; ISYNA1 [PMID 12941308, 15024000]; KIAA0319 [PMID 4276999, 11945275]; MPI; NANS [PMID 10749855]; PFKFB1; PFKFB2; PFKFB3; PFKFB4; PFKL; PFKM; PFKP; PGM1 [PMID 1871135, 2533352, 4829444, 7150652, 7902568, 8325892 and 8 more]; PGM2 [PMID 2533352, 4829444]; PMM1; TALDO1; TKT; TKTL2.
HKDC1 controls consumption of D-fructose; D-glucopyranose; D-glucosamine; D-mannose.
HKDC1 controls production of D-fructose 6-phosphate(2-); D-glucopyranose 6-phosphate(2-); D-glucosamine 6-phosphate; D-mannose 6-phosphate.